Reaction catalysed:
- malonyl-[ACP] + acetyl-CoA + H(+) = 3-oxobutanoyl-[ACP] + CO2 + CoA
Rhea reactions: malonyl-[ACP] + acetyl-CoA + H(+) = 3-oxobutanoyl-[ACP] + CO2 + CoA (RHEA:12080)
Pathways recorded on its proteins:
- Lipid metabolism; fatty acid biosynthesis (408)
- Antibiotic biosynthesis (1)

Swiss-Prot proteins (409 in 390 organisms):
- Acaryochloris marina (strain MBIC 11017): fabH (B0CE67)
- Acholeplasma laidlawii (strain PG-8A): fabH (A9NFF0)
- Acidiphilium cryptum (strain JF-5): fabH (A5FV65)
- Acidovorax ebreus (strain TPSY) (Diaphorobacter sp. (strain TPSY)): fabH (B9MDQ9)
- Acidovorax sp. (strain JS42): fabH (A1WAX8)
- Actinobacillus pleuropneumoniae serotype 5b (strain L20): fabH (A3N232)
- Actinobacillus succinogenes (strain ATCC 55618 / DSM 22257 / CCUG 43843 / 130Z): fabH (A6VQV2)
- Agrobacterium fabrum (strain C58 / ATCC 33970) (Agrobacterium tumefaciens (strain C58)): fabH (Q8UG62)
- Albidiferax ferrireducens (strain ATCC BAA-621 / DSM 15236 / T118) (Rhodoferax ferrireducens): fabH (Q21XP4)
- Aliarcobacter butzleri (strain RM4018) (Arcobacter butzleri): fabH (A8ERJ6)
- Aliivibrio fischeri (strain ATCC 700601 / ES114) (Vibrio fischeri): fabH (Q5E409)
- Alkalilimnicola ehrlichii (strain ATCC BAA-1101 / DSM 17681 / MLHE-1): fabH (Q0A8R5)
- Anaplasma marginale (strain St. Maries): fabH (Q5PA98)
- Aquifex aeolicus (strain VF5): fabH (O67185)
- Arabidopsis thaliana (Mouse-ear cress): At1g62640 (P49243)
- Aromatoleum aromaticum (strain DSM 19018 / LMG 30748 / EbN1) (Azoarcus sp. (strain EbN1)): fabH (Q5P0D6)
- Azoarcus olearius: fabH (A1K5Y5)
- Azobacteroides pseudotrichonymphae genomovar. CFP2: fabH (B6YS41)
- Bacillus anthracis: fabH1 (Q81JG0), fabH2 (Q81JF6)
- Bacillus cereus (strain ATCC 14579 / DSM 31 / CCUG 7414 / JCM 2152 / NBRC 15305 / NCIMB 9373 / NCTC 2599 / NRRL B-3711): fabH1 (Q81GM0), fabH2 (Q81F42)
- Bacillus pumilus (strain SAFR-032): fabH (A8FBX4)
- Bacillus subtilis (strain 168): fabHA (O34746), fabHB (O07600)
- Bacteroides thetaiotaomicron (strain ATCC 29148 / DSM 2079 / JCM 5827 / CCUG 10774 / NCTC 10582 / VPI-5482 / E50): fabH1 (Q8ABI8), fabH2 (Q8A137)
- Bartonella bacilliformis (strain ATCC 35685 / KC583 / Herrer 020/F12,63): fabH (A1USI9)
- Bartonella henselae (strain ATCC 49882 / DSM 28221 / CCUG 30454 / Houston 1) (Rochalimaea henselae): fabH (Q6G3K4)
- Bartonella quintana (strain Toulouse) (Rochalimaea quintana): fabH (Q6G000)
- Bartonella tribocorum (strain DSM 28219 / CCUG 45778 / CIP 105476 / IBS 506): fabH (A9IVB4)
- Baumannia cicadellinicola subsp. Homalodisca coagulata: fabH (Q1LT37)
- Blochmanniella floridana: fabH (Q7VR18)
- Blochmanniella pennsylvanica (strain BPEN): fabH (Q492Q4)
- Bordetella avium (strain 197N): fabH (Q2KUK5)
- Bordetella bronchiseptica (strain ATCC BAA-588 / NCTC 13252 / RB50) (Alcaligenes bronchisepticus): fabH (Q7WD20)
- Bordetella parapertussis (strain 12822 / ATCC BAA-587 / NCTC 13253): fabH (Q7W5I4)
- Bordetella pertussis (strain Tohama I / ATCC BAA-589 / NCTC 13251): fabH (Q7VW29)
- Bordetella petrii (strain ATCC BAA-461 / DSM 12804 / CCUG 43448 / CIP 107267 / Se-1111R): fabH (A9IIH4)
- Bradyrhizobium diazoefficiens (strain JCM 10833 / BCRC 13528 / IAM 13628 / NBRC 14792 / USDA 110): fabH (Q89K89)
- Bradyrhizobium sp. (strain BTAi1 / ATCC BAA-1182): fabH (A5EKG5)
- Bradyrhizobium sp. (strain ORS 278): fabH (A4YW84)
- Brucella abortus (strain 2308): fabH (Q2YNB9)
- Brucella abortus (strain S19): fabH (B2S524)
- Brucella abortus biovar 1 (strain 9-941): fabH (Q57DX4)
- Brucella anthropi (strain ATCC 49188 / DSM 6882 / CCUG 24695 / JCM 21032 / LMG 3331 / NBRC 15819 / NCTC 12168 / Alc 37) (Ochrobactrum anthropi): fabH (A6X1X8)
- Brucella canis (strain ATCC 23365 / NCTC 10854 / RM-666): fabH (A9MAF6)
- Brucella melitensis biotype 1 (strain ATCC 23456 / CCUG 17765 / NCTC 10094 / 16M): fabH (Q8YGH9)
- Brucella melitensis biotype 2 (strain ATCC 23457): fabH (C0RIB3)
- Brucella ovis (strain ATCC 25840 / 63/290 / NCTC 10512): fabH (A5VPV8)
- Brucella suis (strain ATCC 23445 / NCTC 10510): fabH (B0CLA2)
- Brucella suis biovar 1 (strain 1330): fabH (Q8G1E0)
- Burkholderia cenocepacia (strain HI2424): fabH (A0K5U6)
- Burkholderia lata (strain ATCC 17760 / DSM 23089 / LMG 22485 / NCIMB 9086 / R18194 / 383): fabH (Q39I86)
- Burkholderia mallei (strain ATCC 23344): fabH (Q62LU2)
- Burkholderia mallei (strain NCTC 10229): fabH (A2S9Y2)
- Burkholderia mallei (strain NCTC 10247): fabH (A3MM55)
- Burkholderia mallei (strain SAVP1): fabH (A1V6D0)
- Burkholderia orbicola (strain AU 1054): fabH (Q1BXV4)
- Burkholderia orbicola (strain MC0-3): fabH (B1JYA0)
- Burkholderia pseudomallei (strain 1106a): fabH (A3NXM9)
- Burkholderia pseudomallei (strain 1710b): fabH (Q3JQ65)
- Burkholderia pseudomallei (strain 668): fabH (A3NBU2)
- Burkholderia pseudomallei (strain K96243): fabH (Q63S83)
- Burkholderia thailandensis (strain ATCC 700388 / DSM 13276 / CCUG 48851 / CIP 106301 / E264): fabH (Q2SXU7)
- Burkholderia vietnamiensis (strain G4 / LMG 22486) (Burkholderia cepacia (strain R1808)): fabH (A4JCP8)
- Caldanaerobacter subterraneus subsp. tengcongensis (strain DSM 15242 / JCM 11007 / NBRC 100824 / MB4) (Thermoanaerobacter tengcongensis): fabH (Q8R9V7)
- Caldicellulosiruptor saccharolyticus (strain ATCC 43494 / DSM 8903 / Tp8T 6331): fabH (A4XJW0)
- Campylobacter concisus (strain 13826): fabH (A7ZC01)
- Campylobacter curvus (strain 525.92): fabH (A7H054)
- Campylobacter fetus subsp. fetus (strain 82-40): fabH (A0RMK8)
- Campylobacter hominis (strain ATCC BAA-381 / DSM 21671 / CCUG 45161 / LMG 19568 / NCTC 13146 / CH001A): fabH (A7I3D6)
- Campylobacter jejuni (strain RM1221): fabH (Q5HWE3)
- Campylobacter jejuni subsp. doylei (strain ATCC BAA-1458 / RM4099 / 269.97): fabH (A7H541)
- Campylobacter jejuni subsp. jejuni serotype O:2 (strain ATCC 700819 / NCTC 11168): Cj1303 (Q9PMZ6), fabH (Q9PIH1)
- Campylobacter jejuni subsp. jejuni serotype O:23/36 (strain 81-176): fabH (A1VY47)
- Campylobacter jejuni subsp. jejuni serotype O:6 (strain 81116 / NCTC 11828): fabH (A8FKB7)
- Caulobacter vibrioides (strain ATCC 19089 / CIP 103742 / CB 15) (Caulobacter crescentus): fabH (Q9A8I4)
- Cereibacter sphaeroides (strain ATCC 17023 / DSM 158 / JCM 6121 / CCUG 31486 / LMG 2827 / NBRC 12203 / NCIMB 8253 / ATH 2.4.1.) (Rhodobacter sphaeroides): fabH (Q3J365)
- Cereibacter sphaeroides (strain ATCC 17025 / ATH 2.4.3) (Rhodobacter sphaeroides): fabH (A4WTT9)
- Cereibacter sphaeroides (strain ATCC 17029 / ATH 2.4.9) (Rhodobacter sphaeroides): fabH (A3PJ64)
- Chelativorans sp. (strain BNC1): fabH (Q11J83)
- Chlamydia caviae (strain ATCC VR-813 / DSM 19441 / 03DC25 / GPIC) (Chlamydophila caviae): fabH (Q820E6)
- Chlamydia muridarum (strain MoPn / Nigg): fabH (Q9PKF5)
- Chlamydia pneumoniae (Chlamydophila pneumoniae): fabH (Q9Z8P0)
- Chlamydia trachomatis serovar A (strain ATCC VR-571B / DSM 19440 / HAR-13): fabH (Q3KMC3)
- Chlamydia trachomatis serovar D (strain ATCC VR-885 / DSM 19411 / UW-3/Cx): fabH (O84242)
- Chlorobaculum tepidum (strain ATCC 49652 / DSM 12025 / NBRC 103806 / TLS) (Chlorobium tepidum): fabH (Q8KAP2)
- Chlorobium chlorochromatii (strain CaD3): fabH (Q3AQ09)
- Chlorobium luteolum (strain DSM 273 / BCRC 81028 / 2530) (Pelodictyon luteolum): fabH (Q3B6K8)
- Chlorobium phaeobacteroides (strain DSM 266 / SMG 266 / 2430): fabH (A1BJA1)
- Chlorobium phaeovibrioides (strain DSM 265 / 1930) (Prosthecochloris vibrioformis (strain DSM 265)): fabH (A4SCL4)
- Chromobacterium violaceum (strain ATCC 12472 / DSM 30191 / JCM 1249 / CCUG 213 / NBRC 12614 / NCIMB 9131 / NCTC 9757 / MK): fabH (Q7NSK7)
- Citrobacter koseri (strain ATCC BAA-895 / CDC 4225-83 / SGSC4696): fabH (A8AHY1)
- Clostridioides difficile (strain 630) (Peptoclostridium difficile): fabH (Q18B40)
- Clostridium acetobutylicum (strain ATCC 824 / DSM 792 / JCM 1419 / IAM 19013 / LMG 5710 / NBRC 13948 / NRRL B-527 / VKM B-1787 / 2291 / W): fabH (Q97DA2)
- Clostridium beijerinckii (strain ATCC 51743 / NCIMB 8052) (Clostridium acetobutylicum): fabH (A6LSC2)
- Clostridium botulinum (strain 657 / Type Ba4): fabH (C3KWF7)
- Clostridium botulinum (strain ATCC 19397 / Type A): fabH (A7FPM6)
- Clostridium botulinum (strain Hall / ATCC 3502 / NCTC 13319 / Type A): fabH (A5I7X8)
- Clostridium botulinum (strain Kyoto / Type A2): fabH (C1FNK7)
- Clostridium botulinum (strain Langeland / NCTC 10281 / Type F): fabH (A7GJJ9)
- Clostridium botulinum (strain Loch Maree / Type A3): fabH (B1KU74)
- Clostridium botulinum (strain Okra / Type B1): fabH (B1IHN1)
- Clostridium kluyveri (strain ATCC 8527 / DSM 555 / NBRC 12016 / NCIMB 10680 / K1): fabH (A5N4E1)
- Clostridium kluyveri (strain NBRC 12016): fabH (B9DY04)
- Clostridium novyi (strain NT): fabH (A0PXB6)
- Clostridium perfringens (strain 13 / Type A): fabH (Q8XLH3)
- Clostridium perfringens (strain ATCC 13124 / DSM 756 / JCM 1290 / NCIMB 6125 / NCTC 8237 / Type A): fabH (Q0TRH0)
- Clostridium perfringens (strain SM101 / Type A): fabH (Q0STU9)
- Clostridium tetani (strain Massachusetts / E88): fabH (Q899P3)
- Coxiella burnetii (strain CbuG_Q212) (Coxiella burnetii (strain Q212)): fabH (B6J1I6)
- Coxiella burnetii (strain CbuK_Q154) (Coxiella burnetii (strain Q154)): fabH (B6J8E5)
- Coxiella burnetii (strain Dugway 5J108-111): fabH (A9KEA1)
- Coxiella burnetii (strain RSA 331 / Henzerling II): fabH (A9NBY3)
- Coxiella burnetii (strain RSA 493 / Nine Mile phase I): fabH (Q820X0)
- Cronobacter sakazakii (strain ATCC BAA-894) (Enterobacter sakazakii): fabH (A7MFQ4)
- Cuphea wrightii (Wright's waxweed): KAS3A (P49244), KAS3B (P49245)
- Cupriavidus necator (strain ATCC 17699 / DSM 428 / KCTC 22496 / NCIMB 10442 / H16 / Stanier 337) (Ralstonia eutropha): fabH (Q0K8L9)
- Cupriavidus pinatubonensis (strain JMP 134 / LMG 1197) (Cupriavidus necator (strain JMP 134)): fabH (Q46Z05)
- Cupriavidus taiwanensis (strain DSM 17343 / BCRC 17206 / CCUG 44338 / CIP 107171 / LMG 19424 / R1) (Ralstonia taiwanensis (strain LMG 19424)): fabH (B3R213)
- Cutibacterium acnes (Propionibacterium acnes): fabH (P0DW99)
- Deinococcus deserti (strain DSM 17065 / CIP 109153 / LMG 22923 / VCD115): fabH (C1D0N4)
- Deinococcus geothermalis (strain DSM 11300 / CIP 105573 / AG-3a): fabH (Q1J198)
- Deinococcus radiodurans (strain ATCC 13939 / DSM 20539 / JCM 16871 / CCUG 27074 / LMG 4051 / NBRC 15346 / NCIMB 9279 / VKM B-1422 / R1): fabH1 (Q9RT23), fabH2 (Q9RT22)
- Delftia acidovorans (strain DSM 14801 / SPH-1): fabH (A9BNK6)
- Desulfitobacterium hafniense (strain DSM 10664 / DCB-2): fabH (B8FRS6)
- Desulfitobacterium hafniense (strain Y51): fabH (Q24U40)
- Desulfotalea psychrophila (strain LSv54 / DSM 12343): fabH (Q6AJF8)
- Dichelobacter nodosus (strain VCS1703A): fabH (A5EXD7)
- Dinoroseobacter shibae (strain DSM 16493 / NCIMB 14021 / DFL 12): fabH (A8LLT4)
- Ehrlichia canis (strain Jake): fabH (Q3YRP7)
- Ehrlichia chaffeensis (strain ATCC CRL-10679 / Arkansas): fabH (Q2GH17)
- Ehrlichia ruminantium (strain Gardel): fabH (Q5FFP2)
- Ehrlichia ruminantium (strain Welgevonden): fabH (Q5HAV9)
- Ehrlichia sennetsu (strain ATCC VR-367 / Miyayama) (Neorickettsia sennetsu): fabH (Q2GDD8)
- Enterobacter sp. (strain 638): fabH (A4W9A5)
- Enterococcus faecalis (strain ATCC 700802 / V583): fabH (Q820T1)
- Erythrobacter litoralis (strain HTCC2594): fabH (Q2N925)
- Escherichia coli (strain ATCC 8739 / DSM 1576 / NBRC 3972 / NCIMB 8545 / WDCM 00012 / Crooks): fabH (B1IUH4)
- Escherichia coli (strain K12): fabH (P0A6R0)
- Escherichia coli (strain UTI89 / UPEC): fabH (Q1RD66)
- Escherichia coli O139:H28 (strain E24377A / ETEC): fabH (A7ZKJ4)
- Escherichia coli O157:H7: fabH (P0A6R2)
- Escherichia coli O1:K1 / APEC: fabH (A1A9Y5)
- Escherichia coli O6:H1 (strain CFT073 / ATCC 700928 / UPEC): fabH (P0A6R1)
- Escherichia coli O6:K15:H31 (strain 536 / UPEC): fabH (Q0TIY3)
- Escherichia coli O9:H4 (strain HS): fabH (A7ZZ48)
- Fusobacterium nucleatum subsp. nucleatum (strain ATCC 25586 / DSM 15643 / BCRC 10681 / CIP 101130 / JCM 8532 / KCTC 2640 / LMG 13131 / VPI 4355): fabH (Q8RGX7)
- Geobacillus kaustophilus (strain HTA426): fabH (Q5L1U1)
- Gillisella ampelina (strain ATCC BAA-846 / DSM 112012 / S4) (Agrobacterium vitis): fabH (B9JV87)
- Gloeobacter violaceus (strain ATCC 29082 / PCC 7421): fabH (Q7NF35)
- Gracilaria tenuistipitata var. liui (Red alga): fabH (Q6B945)
- Granulibacter bethesdensis (strain ATCC BAA-1260 / CGDNIH1): fabH (Q0BTE0)
- Haemophilus ducreyi (strain 35000HP / ATCC 700724): fabH (Q7U337)
- Haemophilus influenzae (strain 86-028NP): fabH (Q4QP30)
- Haemophilus influenzae (strain ATCC 51907 / DSM 11121 / KW20 / Rd): fabH (P43711)
- Haemophilus influenzae (strain PittGG): fabH (A5UFW1)
- Halalkalibacterium halodurans (strain ATCC BAA-125 / DSM 18197 / FERM 7344 / JCM 9153 / C-125) (Bacillus halodurans): fabH1 (Q9K8W9), fabH2 (Q9KET5)
- Helicobacter acinonychis (strain Sheeba): fabH (Q17YQ2)
- Helicobacter hepaticus (strain ATCC 51449 / 3B1): fabH (P59813)
- Helicobacter pylori (strain ATCC 700392 / 26695) (Campylobacter pylori): fabH (O24994)
- Helicobacter pylori (strain DSM 105292 / G27): fabH (B5Z9X2)
- Helicobacter pylori (strain HPAG1): fabH (Q1CUV9)
- Helicobacter pylori (strain J99 / ATCC 700824) (Campylobacter pylori J99): fabH (Q9ZMN0)
- Helicobacter pylori (strain P12): fabH (B6JKD5)
- Helicobacter pylori (strain Shi470): fabH (B2US32)
- Herminiimonas arsenicoxydans: fabH (A4G6T2)
- Histophilus somni (strain 129Pt) (Haemophilus somnus): fabH (Q0I0V6)
- Histophilus somni (strain 2336) (Haemophilus somnus): fabH (B0UUZ0)
- Hyphomonas neptunium (strain ATCC 15444): fabH (Q0C312)
- Jannaschia sp. (strain CCS1): fabH (Q28RG1)
- Janthinobacterium sp. (strain Marseille) (Minibacterium massiliensis): fabH (A6SXP9)
- Klebsiella pneumoniae subsp. pneumoniae (strain ATCC 700721 / MGH 78578): fabH (A6T7F1)
- Kocuria rhizophila (strain ATCC 9341 / DSM 348 / NBRC 103217 / DC2201): fabH (B2GFZ7)
- Koribacter versatilis (strain Ellin345): fabH (Q1IQ32)
- Lactiplantibacillus plantarum (strain ATCC BAA-793 / NCIMB 8826 / WCFS1) (Lactobacillus plantarum): fabH1 (Q88YZ4), fabH2 (Q88WG8)
- Lactobacillus delbrueckii subsp. bulgaricus (strain ATCC 11842 / DSM 20081 / BCRC 10696 / JCM 1002 / NBRC 13953 / NCIMB 11778 / NCTC 12712 / WDCM 00102 / Lb 14): fabH (Q1GAG1)
- Lactobacillus delbrueckii subsp. bulgaricus (strain ATCC BAA-365 / Lb-18): fabH (Q04AU8)
- Lactobacillus helveticus (strain DPC 4571): fabH (A8YXS0)
- Lactococcus lactis subsp. cremoris (strain MG1363): fabH (A2RM32)
- Lactococcus lactis subsp. cremoris (strain SK11): fabH (Q030J8)
- Lactococcus lactis subsp. lactis (strain IL1403) (Streptococcus lactis): fabH (Q9CHG0)
- Laribacter hongkongensis (strain HLHK9): fabH (C1DCE8)
- Latilactobacillus sakei subsp. sakei (strain 23K) (Lactobacillus sakei subsp. sakei): fabH (Q38XG4)
- Levilactobacillus brevis (strain ATCC 367 / BCRC 12310 / CIP 105137 / JCM 1170 / LMG 11437 / NCIMB 947 / NCTC 947) (Lactobacillus brevis): fabH (Q03RV2)
- Limosilactobacillus reuteri (strain DSM 20016) (Lactobacillus reuteri): fabH (A5VK78)
- Limosilactobacillus reuteri subsp. reuteri (strain JCM 1112) (Lactobacillus reuteri): fabH (B2G7L1)
- Listeria innocua serovar 6a (strain ATCC BAA-680 / CLIP 11262): fabH (Q929H1)
- Listeria monocytogenes serotype 1/2a (strain 10403S): fabH (C0LNR0)
- Listeria monocytogenes serotype 4b (strain F2365): fabH (Q71XG3)
- Listeria monocytogenes serovar 1/2a (strain ATCC BAA-679 / EGD-e): fabH (Q8Y573)
- Listeria welshimeri serovar 6b (strain ATCC 35897 / DSM 20650 / CCUG 15529 / CIP 8149 / NCTC 11857 / SLCC 5334 / V8): fabH (A0AKV5)
- Marinobacter nauticus (strain ATCC 700491 / DSM 11845 / VT8) (Marinobacter aquaeolei): fabH (A1U0E3)
- Mesorhizobium japonicum (strain LMG 29417 / CECT 9101 / MAFF 303099) (Mesorhizobium loti (strain MAFF 303099)): fabH (Q982Z8)
- Methylococcus capsulatus (strain ATCC 33009 / NCIMB 11132 / Bath): fabH (Q606L3)
- Microcystis aeruginosa (strain NIES-843 / IAM M-2473): fabH (B0JXE2)
- Mycobacteroides abscessus (strain ATCC 19977 / DSM 44196 / CCUG 20993 / CIP 104536 / JCM 13569 / NCTC 13031 / TMC 1543 / L948) (Mycobacterium abscessus): fabH (B1MKD7)
- Natranaerobius thermophilus (strain ATCC BAA-1301 / DSM 18059 / JW/NM-WN-LF): fabH (B2A2M5)
- Neisseria gonorrhoeae (strain ATCC 700825 / FA 1090): fabH (Q5F4X5)
- Neisseria gonorrhoeae (strain NCCP11945): fabH (B4RJI1)
- Neisseria meningitidis serogroup A / serotype 4A (strain DSM 15465 / Z2491): fabH (Q9JW56)
- Neisseria meningitidis serogroup B (strain ATCC BAA-335 / MC58): fabH (Q9JXR6)
- Neisseria meningitidis serogroup C (strain 053442): fabH (A9M142)
- Neisseria meningitidis serogroup C / serotype 2a (strain ATCC 700532 / DSM 15464 / FAM18): fabH (A1KRY9)
- Nitratidesulfovibrio vulgaris (strain ATCC 29579 / DSM 644 / CCUG 34227 / NCIMB 8303 / VKM B-1760 / Hildenborough) (Desulfovibrio vulgaris): fabH (Q72CS6)
- Nitratidesulfovibrio vulgaris (strain DP4) (Desulfovibrio vulgaris): fabH (A1VEK1)
- Nitratidesulfovibrio vulgaris (strain DSM 19637 / Miyazaki F) (Desulfovibrio vulgaris): fabH (B8DJG1)
- Nitrosomonas europaea (strain ATCC 19718 / CIP 103999 / KCTC 2705 / NBRC 14298): fabH (Q82U60)
- Nitrosomonas eutropha (strain DSM 101675 / C91 / Nm57): fabH (Q0AIS4)
- Nitrosospira multiformis (strain ATCC 25196 / NCIMB 11849 / C 71): fabH (Q2YA46)
- Nostoc sp. (strain PCC 7120 / SAG 25.82 / UTEX 2576): fabH (Q8Z062)
- Novosphingobium aromaticivorans (strain ATCC 700278 / DSM 12444 / CCUG 56034 / CIP 105152 / NBRC 16084 / F199): fabH (Q2G5S1)
- Oceanobacillus iheyensis (strain DSM 14371 / CIP 107618 / JCM 11309 / KCTC 3954 / HTE831): fabH (Q8ERU6)
- Oenococcus oeni (strain ATCC BAA-331 / PSU-1): fabH (Q04DM7)
- Oleidesulfovibrio alaskensis (strain ATCC BAA-1058 / DSM 17464 / G20) (Desulfovibrio alaskensis): fabH (Q30YM1)
- Parabacteroides distasonis (strain ATCC 8503 / DSM 20701 / CIP 104284 / JCM 5825 / NCTC 11152): fabH (A6LEP7)
- Paraburkholderia phymatum (strain DSM 17167 / CIP 108236 / LMG 21445 / STM815) (Burkholderia phymatum): fabH (B2JFI9)
- Paracidovorax citrulli (strain AAC00-1) (Acidovorax citrulli): fabH (A1TLD7)
- Paracoccus denitrificans (strain Pd 1222): fabH (A1B364)
- Paramagnetospirillum magneticum (strain ATCC 700264 / AMB-1) (Magnetospirillum magneticum): fabH (Q2W4R7)
- Pasteurella multocida (strain Pm70): fabH (Q9CJS8)
- Pectobacterium atrosepticum (strain SCRI 1043 / ATCC BAA-672) (Erwinia carotovora subsp. atroseptica): fabH (Q6D690)
- Persephonella marina (strain DSM 14350 / EX-H1): fabH (C0QPF4)
- Phocaeicola vulgatus (strain ATCC 8482 / DSM 1447 / JCM 5826 / CCUG 4940 / NBRC 14291 / NCTC 11154) (Bacteroides vulgatus): fabH (A6KXK3)
- Photorhabdus laumondii subsp. laumondii (strain DSM 15139 / CIP 105565 / TT01) (Photorhabdus luminescens subsp. laumondii): fabH (Q7N384)
- Polaromonas naphthalenivorans (strain CJ2): fabH (A1VRU7)
- Polaromonas sp. (strain JS666 / ATCC BAA-500): fabH (Q126I8)
- Polynucleobacter asymbioticus (strain DSM 18221 / CIP 109841 / QLW-P1DMWA-1) (Polynucleobacter necessarius subsp. asymbioticus): fabH (A4SVV4)
- Polynucleobacter necessarius subsp. necessarius (strain STIR1): fabH (B1XTK6)
- Porphyra purpurea (Red seaweed) (Ulva purpurea): fabH (P51196)
- Porphyra umbilicalis (Purple laver) (Red alga): fabH (P31176)
- Porphyromonas gingivalis (strain ATCC 33277 / DSM 20709 / CIP 103683 / JCM 12257 / NCTC 11834 / 2561): fabH (B2RH63)
- Porphyromonas gingivalis (strain ATCC BAA-308 / W83): fabH (Q7MAV3)
- Prochlorococcus marinus (strain MIT 9215): fabH (A8G2E1)
- Prochlorococcus marinus (strain MIT 9301): fabH (A3PAK3)
- Prochlorococcus marinus (strain MIT 9312): fabH (Q31D45)
- Prochlorococcus marinus (strain MIT 9313): fabH (Q7V4F6)
- Prochlorococcus marinus (strain MIT 9515): fabH (A2BUB2)
- Prochlorococcus marinus (strain NATL2A): fabH (Q46HN8)
- Prochlorococcus marinus (strain SARG / CCMP1375 / SS120): fabH (Q7VE55)
- Prochlorococcus marinus subsp. pastoris (strain CCMP1986 / NIES-2087 / MED4): fabH (Q7V3E0)
- Pseudoalteromonas atlantica (strain T6c / ATCC BAA-1087): fabH (Q15TZ6)
- Pseudoalteromonas translucida (strain TAC 125): fabH (Q3IBW0)
- Pseudomonas aeruginosa (strain ATCC 15692 / DSM 22644 / CIP 104116 / JCM 14847 / LMG 12228 / 1C / PRS 101 / PAO1): fabH (Q9HYR2), fabY (Q9HU15)
- Pseudomonas aeruginosa (strain LESB58): fabH (B7V4R0)
- Pseudomonas aeruginosa (strain UCBPP-PA14): fabH (Q02QG7)
- Psychromonas ingrahamii (strain DSM 17664 / CCUG 51855 / 37): fabH (A1STW1)
- Pyropia yezoensis (Susabi-nori) (Porphyra yezoensis): fabH (Q1XDU1)
- Ralstonia nicotianae (strain ATCC BAA-1114 / GMI1000) (Ralstonia solanacearum): fabH (Q8Y0J4)
- Ralstonia pickettii (strain 12J): fabH (B2U968)
- Rhizobium johnstonii (strain DSM 114642 / LMG 32736 / 3841) (Rhizobium leguminosarum bv. viciae): fabH (Q1MIS6)
- Rhizobium meliloti (strain 1021) (Ensifer meliloti) (Sinorhizobium meliloti): fabH (Q92QT4)
- Rhizobium rhizogenes (strain K84 / ATCC BAA-868) (Agrobacterium radiobacter): fabH (B9JCY9)
- Rhizorhabdus wittichii (strain DSM 6014 / CCUG 31198 / JCM 15750 / NBRC 105917 / EY 4224 / RW1) (Sphingomonas wittichii): fabH (A5VC86)
- Rhodobacter capsulatus (Rhodopseudomonas capsulata): fabH (P30790)
- Rhodopirellula baltica (strain DSM 10527 / NCIMB 13988 / SH1): fabH (P59814)
- Rhodospirillum centenum (strain ATCC 51521 / SW): fabH (B6IMR5)
- Rhodospirillum rubrum (strain ATCC 11170 / ATH 1.1.1 / DSM 467 / LMG 4362 / NCIMB 8255 / S1): fabH (Q2RTS8)
- Rickettsia akari (strain Hartford): fabH (A8GPW1)
- Rickettsia bellii (strain OSU 85-389): fabH (A8GY06)
- Rickettsia bellii (strain RML369-C): fabH (Q1RKA5)
- Rickettsia canadensis (strain McKiel): fabH (A8EZX3)
- Rickettsia conorii (strain ATCC VR-613 / Malish 7): fabH (Q92GC1)
- Rickettsia felis (strain ATCC VR-1525 / URRWXCal2) (Rickettsia azadi): fabH (Q4UK49)
- Rickettsia massiliae (strain Mtu5): fabH (A8F2R3)
- Rickettsia prowazekii (strain Madrid E): fabH (Q9ZCH1)
- Rickettsia rickettsii (strain Iowa): fabH (B0BV80)
- Rickettsia rickettsii (strain Sheila Smith): fabH (A8GTP2)
- Rickettsia typhi (strain ATCC VR-144 / Wilmington): fabH (Q68VX7)
- Roseiflexus castenholzii (strain DSM 13941 / HLO8): fabH (A7NK75)
- Roseiflexus sp. (strain RS-1): fabH (A5UWI7)
- Roseobacter denitrificans (strain ATCC 33942 / OCh 114) (Erythrobacter sp. (strain OCh 114)) (Roseobacter denitrificans): fabH (Q164C9)
- Rubrobacter xylanophilus (strain DSM 9941 / JCM 11954 / NBRC 16129 / PRD-1): fabH (Q1AW87)
- Ruegeria pomeroyi (strain ATCC 700808 / DSM 15171 / DSS-3) (Silicibacter pomeroyi): fabH (Q5LQJ5)
- Ruegeria sp. (strain TM1040) (Silicibacter sp.): fabH (Q1GI69)
- Salmonella arizonae (strain ATCC BAA-731 / CDC346-86 / RSK2980): fabH (A9MGC9)
- Salmonella choleraesuis (strain SC-B67): fabH (Q57QG4)
- Salmonella paratyphi A (strain ATCC 9150 / SARB42): fabH (Q5PGU1)
- Salmonella paratyphi B (strain ATCC BAA-1250 / SPB7): fabH (A9N5L3)
- Salmonella typhi: fabH (Q8Z7J6)
- Salmonella typhimurium (strain LT2 / SGSC1412 / ATCC 700720): fabH (O85139)
- Serratia proteamaculans (strain 568): fabH (A8GD17)
- Shewanella oneidensis (strain ATCC 700550 / JCM 31522 / CIP 106686 / LMG 19005 / NCIMB 14063 / MR-1): fabH (Q8EDH1)
- Shigella boydii serotype 4 (strain Sb227): fabH (Q31ZE6)
- Shigella dysenteriae serotype 1 (strain Sd197): fabH (Q32EV1)
- Shigella flexneri: fabH (Q83RS8)
- Shigella flexneri serotype 5b (strain 8401): fabH (Q0T5U5)
- Shigella sonnei (strain Ss046): fabH (Q3Z326)
- Sinorhizobium medicae (strain WSM419) (Ensifer medicae): fabH (A6U7Q5)
- Sodalis glossinidius (strain morsitans): fabH (Q2NU42)
- Solibacter usitatus (strain Ellin6076): fabH (Q01QV9)
- Sphingopyxis alaskensis (strain DSM 13593 / LMG 18877 / RB2256) (Sphingomonas alaskensis): fabH (Q1GT90)
- Spinacia oleracea (Spinach): Q07510
- Staphylococcus aureus (strain COL): fabH (Q5HHA2)
- Staphylococcus aureus (strain JH1): fabH (A6U089)
- Staphylococcus aureus (strain JH9): fabH (A5IRG0)
- Staphylococcus aureus (strain MRSA252): fabH (Q6GIA4)
- Staphylococcus aureus (strain MSSA476): fabH (Q6GAU3)
- Staphylococcus aureus (strain MW2): fabH (Q8NXE2)
- Staphylococcus aureus (strain Mu3 / ATCC 700698): fabH (A7X0K2)
- Staphylococcus aureus (strain Mu50 / ATCC 700699): fabH (P68795)
- Staphylococcus aureus (strain N315): fabH (P99159)
- Staphylococcus aureus (strain NCTC 8325 / PS 47): fabH (Q2FZS0)
- Staphylococcus aureus (strain Newman): fabH (A6QFJ3)
- Staphylococcus aureus (strain USA300 / TCH1516): fabH (A8Z088)
- Staphylococcus aureus (strain USA300): fabH (Q2FI93)
- Staphylococcus aureus (strain bovine RF122 / ET3-1): fabH (Q2YWV3)
- Staphylococcus epidermidis (strain ATCC 12228 / FDA PCI 1200): fabH1 (Q8CPT4), fabH2 (Q8CUB8)
- Staphylococcus epidermidis (strain ATCC 35984 / DSM 28319 / BCRC 17069 / CCUG 31568 / BM 3577 / RP62A): fabH (Q5HQI2)
- Staphylococcus haemolyticus (strain JCSC1435): fabH (Q4L4Z3)
- Staphylococcus saprophyticus subsp. saprophyticus (strain ATCC 15305 / DSM 20229 / NCIMB 8711 / NCTC 7292 / S-41): fabH (Q49WB6)
- Streptococcus agalactiae serotype III (strain NEM316): fabH (P64112)
- Streptococcus agalactiae serotype Ia (strain ATCC 27591 / A909 / CDC SS700): fabH (Q3K338)
- Streptococcus agalactiae serotype V (strain ATCC BAA-611 / 2603 V/R): fabH (P64113)
- Streptococcus equi subsp. equi (strain 4047): fabH (C0M7U3)
- Streptococcus equi subsp. zooepidemicus (strain H70): fabH (C0ME18)
- Streptococcus equi subsp. zooepidemicus (strain MGCS10565): fabH (B4U1B3)
- Streptococcus gordonii (strain Challis / ATCC 35105 / BCRC 15272 / CH1 / DL1 / V288): fabH (A8AYW5)
- Streptococcus mutans serotype c (strain ATCC 700610 / UA159): fabH (Q8DSN2)
- Streptococcus pneumoniae (strain 70585): fabH (C1C5F4)
- Streptococcus pneumoniae (strain ATCC 700669 / Spain 23F-1): fabH (B8ZLI3)
- Streptococcus pneumoniae (strain ATCC BAA-255 / R6): fabH (P0A3C6)
- Streptococcus pneumoniae (strain CGSP14): fabH (B2ILW2)
- Streptococcus pneumoniae (strain Hungary19A-6): fabH (B1I9L1)
- Streptococcus pneumoniae (strain JJA): fabH (C1CCI2)
- Streptococcus pneumoniae (strain P1031): fabH (C1CIR8)
- Streptococcus pneumoniae (strain Taiwan19F-14): fabH (C1CPS7)
- Streptococcus pneumoniae serotype 19F (strain G54): fabH (B5E7F8)
- Streptococcus pneumoniae serotype 2 (strain D39 / NCTC 7466): fabH (Q04M58)
- Streptococcus pneumoniae serotype 4 (strain ATCC BAA-334 / TIGR4): fabH (P0A3C5)
- Streptococcus pyogenes serotype M1: fabH (Q99YD2)
- Streptococcus pyogenes serotype M12 (strain MGAS2096): fabH (Q1JA87)
- Streptococcus pyogenes serotype M12 (strain MGAS9429): fabH (Q1JKE0)
- Streptococcus pyogenes serotype M18 (strain MGAS8232): fabH (P64115)
- Streptococcus pyogenes serotype M2 (strain MGAS10270): fabH (Q1JFD2)
- Streptococcus pyogenes serotype M28 (strain MGAS6180): fabH (Q48RR7)
- Streptococcus pyogenes serotype M3 (strain ATCC BAA-595 / MGAS315): fabH (P0DB00)
- Streptococcus pyogenes serotype M3 (strain SSI-1): fabH (P0DB01)
- Streptococcus pyogenes serotype M4 (strain MGAS10750): fabH (Q1J582)
- Streptococcus pyogenes serotype M49 (strain NZ131): fabH (B5XHY5)
- Streptococcus pyogenes serotype M5 (strain Manfredo): fabH (A2RCX0)
- Streptococcus pyogenes serotype M6 (strain ATCC BAA-946 / MGAS10394): fabH (Q5XAE0)
- Streptococcus sanguinis (strain SK36): fabH (A3CQ60)
- Streptococcus suis (strain 05ZYH33): fabH (A4VXD4)
- Streptococcus suis (strain 98HAH33): fabH (A4W3N0)
- Streptococcus thermophilus (strain ATCC BAA-250 / LMG 18311): fabH (Q5M5S1)
- Streptococcus thermophilus (strain ATCC BAA-491 / LMD-9): fabH (Q03M55)
- Streptococcus thermophilus (strain CNRZ 1066): fabH (Q5M184)
- Streptococcus uberis (strain ATCC BAA-854 / 0140J): fabH (B9DVE9)
- Streptomyces avermitilis (strain ATCC 31267 / DSM 46492 / JCM 5070 / NBRC 14893 / NCIMB 12804 / NRRL 8165 / MA-4680): fabH1 (Q82BB8), fabH2 (Q82M29)
- Streptomyces coelicolor (strain ATCC BAA-471 / A3(2) / M145): fabH1 (P72392), fabH2 (Q9ZBV4), fabH4 (Q9Z4Y5), redP (O54151)
- Streptomyces glaucescens: fabH (Q54206)
- Streptomyces lividans: fabH (Q9F6D4)
- Sulfurimonas denitrificans (strain ATCC 33889 / DSM 1251) (Thiomicrospira denitrificans (strain ATCC 33889 / DSM 1251)): fabH (Q30PN6)
- Sulfurovum sp. (strain NBC37-1): fabH (A6QBY0)
- Symbiobacterium thermophilum (strain DSM 24528 / JCM 14929 / IAM 14863 / T): fabH (Q67PG0)
- Synechococcus elongatus (strain ATCC 33912 / PCC 7942 / FACHB-805) (Anacystis nidulans R2): fabH (Q31N84)
- Synechococcus sp. (strain ATCC 27144 / PCC 6301 / SAUG 1402/1) (Anacystis nidulans): fabH (Q5N5X5)
- Synechococcus sp. (strain RCC307): fabH (A5GQJ2)
- Synechococcus sp. (strain WH7803): fabH (A5GP11)
- Synechocystis sp. (strain ATCC 27184 / PCC 6803 / Kazusa): fabH (P73951)
- Syntrophomonas wolfei subsp. wolfei (strain DSM 2245B / Goettingen): fabH (Q0AVV3)
- Thermosynechococcus vestitus (strain NIES-2133 / IAM M-273 / BP-1): fabH (Q8DKL4)
- Thioalkalivibrio sulfidiphilus (strain HL-EbGR7): fabH (B8GSX7)
- Thiobacillus denitrificans (strain ATCC 25259 / T1): fabH (Q3SIM4)
- Trichodesmium erythraeum (strain IMS101): fabH (Q114K0)
- Trichormus variabilis (strain ATCC 29413 / PCC 7937) (Anabaena variabilis): fabH (Q3M9J4)
- Tropheryma whipplei (strain TW08/27) (Whipple's bacillus): fabH (P64117)
- Tropheryma whipplei (strain Twist) (Whipple's bacillus): fabH (P64116)
- Variovorax paradoxus (strain S110): fabH (C5CSE2)
- Verminephrobacter eiseniae (strain EF01-2): fabH (A1WMX5)
- Vesicomyosocius okutanii subsp. Calyptogena okutanii (strain HA): fabH (A5CWU7)
- Vibrio cholerae serotype O1 (strain ATCC 39315 / El Tor Inaba N16961): fabH1 (Q9KQH5), fabH2 (Q9KLJ3)
- Vibrio parahaemolyticus serotype O3:K6 (strain RIMD 2210633): fabH1 (Q87N20), fabH2 (Q87HJ2)
- Vibrio vulnificus (strain CMCP6): fabH1 (Q8D8G6), fabH2 (Q8D719)
- Vibrio vulnificus (strain YJ016): fabH1 (Q7M7J9), fabH2 (Q7M7I3)
- Wolbachia pipientis subsp. Culex pipiens (strain wPip): fabH (B3CML1)
- Wolbachia pipientis wMel: fabH (Q73GG9)
- Wolbachia sp. subsp. Brugia malayi (strain TRS): fabH (Q5GS22)
- Xanthomonas campestris pv. campestris (strain 8004): fabH (Q4URQ0)
- Xanthomonas campestris pv. campestris (strain ATCC 33913 / DSM 3586 / NCPPB 528 / LMG 568 / P 25): fabH (Q8PBV1)
- Xanthomonas citri pv. citri (strain 306): fabH (Q8PNE8)
- Xanthomonas euvesicatoria pv. vesicatoria (strain 85-10) (Xanthomonas campestris pv. vesicatoria): fabH (Q3BWI9)
- Xanthomonas oryzae pv. oryzae (strain MAFF 311018): fabH (Q2P7B9)
- Xylella fastidiosa (strain 9a5c): fabH (Q9PCG4)
- Xylella fastidiosa (strain Temecula1 / ATCC 700964): fabH (Q87CL7)
- Yersinia enterocolitica serotype O:8 / biotype 1B (strain NCTC 13174 / 8081): fabH (A1JN67)
- Yersinia pestis: fabH (Q8ZFT7)
- Yersinia pestis (strain Pestoides F): fabH (A4TLS3)
- Yersinia pestis bv. Antiqua (strain Antiqua): fabH (Q1C6M8)
- Yersinia pestis bv. Antiqua (strain Nepal516): fabH (Q1CI19)
- Yersinia pseudotuberculosis serotype I (strain IP32953): fabH (Q669L1)
- Yersinia pseudotuberculosis serotype O:1b (strain IP 31758): fabH (A7FH25)

This is EC 2.3.1.180, beta-ketoacyl-[acyl-carrier-protein] synthase III.
Other names: 3-ketoacyl-acyl carrier protein synthase III; 3-oxoacyl:ACP synthase III; beta-ketoacyl (acyl carrier protein) synthase III; beta-ketoacyl-ACP synthase III; beta-ketoacyl-acyl carrier protein synthase III; KASIII; KAS III
Class: Transferases (EC 2.-.-.-) > Acyltransferases (EC 2.3.-.-) > Transferring groups other than amino-acyl groups (EC 2.3.1.-)
Comments:
- The enzyme is responsible for initiating straight-chain fatty acid biosynthesis by the dissociated (or type II) fatty-acid biosynthesis system that occurs in plants and bacteria.
- In contrast to EC 2.3.1.41 and EC 2.3.1.179, this enzyme specifically uses short-chain acyl-CoA thioesters (preferably acetyl-CoA) rather than acyl-[acp] as its substrate.
- The enzyme can also catalyze the reaction of EC 2.3.1.38, but to a much lesser extent.
- The enzymes from some organisms (e.g. the Gram-positive bacterium Streptococcus pneumoniae) can accept branched-chain acyl-CoAs in addition to acetyl-CoA (cf. EC 2.3.1.300).
